CDK16 (cyclin-dependent kinase 16)
Signalling relations curated in SPIKE. Organism: Homo sapiens.

- Member of: CDKs (family)
- Interacts with: BAG6 (IP) [PMID 16169070, 16713569]; YWHAE (IP) [PMID 16189514]; YWHAG (IP) [PMID 16189514]; SEC24D (Y2H) [PMID 16091426]